HTH-type transcriptional regulator, competence development regulator
KEGG ortholog K22299
Symbol: rghR

## Functional classification
  KEGG Orthology (KO) > Brite Hierarchies > Protein families: genetic information processing > Transcription factors
  Transcription factors > Prokaryotic type > Helix-turn-helix > Other families

## Genes in model organisms
  Bacillus subtilis subsp. subtilis 168: rghRA, rghRB

## Cross-references
  COG: COG1396

## References
  Hayashi K et al. Bacillus subtilis RghR (YvaN) represses rapG and rapH, which encode inhibitors of expression of the srfA operon. Mol Microbiol 59:1714-29 (2006) doi:10.1111/j.1365-2958.2006.05059.x
